# Anxa11, annexin A11 (Mus musculus)

Lipid-related gene in the LIPID MAPS Proteome Database (LMP000044). Gene ID 11744. UniProt P97384.

Synonyms: A830099O17Rik; Anx11
Alternate names: annexin A11; CAP-50; annexin XI; annexin-11; calcyclin-associated annexin 50; Annexin A11 (Annexin XI) (Calcyclin-associated annexin 50) (CAP-50)
Map Location: 14 A3 14 15.06 cM
Function: Required for midbody formation and completion of the terminal phase of cytokinesis (By similarity). Binds specifically to calcyclin in a calcium-dependent manner. {ECO:0000250}.
Similarity: Belongs to the annexin family. {ECO:0000305}.
Similarity: Contains 4 annexin repeats. {ECO:0000305}.
Subcellular Location: Cytoplasm {ECO:0000250}. Melanosome {ECO:0000250}. Nucleus envelope {ECO:0000250}. Nucleus, nucleoplasm {ECO:0000250}. Cytoplasm, cytoskeleton, spindle {ECO:0000250}. Note=Found throughout the nucleoplasm at interphase and during mitosis concentrates around the mitotic apparatus. Elevation of intracellular calcium causes relocalization from the nucleoplasm to the nuclear envelope, with little effect on the cytoplasmic pool. Localization to the nuclear envelope is cell- cycle dependent. {ECO:0000250}.
Subunit: Interacts with S100A6. Interacts with PDCD6 in a calcium- dependent manner. Interacts with KIF23 during cytokinesis. {ECO:0000250}.
GO function: calcium-dependent phospholipid binding (IDA); calcium ion binding (IDA); phosphatidylethanolamine binding (IDA); poly(A) RNA binding (IEA); S100 protein binding (ISS)
GO process: cytokinesis, completion of separation (ISS); phagocytosis (IEA); response to calcium ion (IEA)
GO component: azurophil granule (IEA); cytoplasm (IDA); extracellular vesicular exosome (IEA); midbody (ISS); nucleus (IEA); phagocytic vesicle (IEA); specific granule (IEA); spindle (ISS)
Domains: Annexin; Annexin repeat, conserved site; Annexin, type XI; Annexin_repeat